leukotriene B4(1-) (Homo sapiens): relations recorded in Recon X
The pairs below are inferred automatically from reactions and complexes. Any citations are for those, not for the pair itself.

leukotriene B4(1-) is produced from 12-dehydro-leukotriene B4(1-) [PMID 9799565, 9862787, 11368003]; 5(S)-HETE [PMID 1326548, 7929234]; leukotriene A4(1-) [PMID 7918238].
leukotriene B4(1-) is used to produce 12-dehydro-leukotriene B4(1-) [PMID 9799565, 9862787, 11368003].